An enzyme class
Reactions measured:
- 4 H+ + O2 + 4 Fe2+ <-> 2 H2O + 4 Fe3+
- O2 + 2 Hydroquinone <-> 2 H2O + 2 1,4-Benzoquinone
- 4 Cu+ + 4 H+ + O2 <-> 4 Cu2+ + 2 H2O
- H+ + O2 + p-Phenylenediamine <-> Unknown + H2O
- H+ + O2 + 1,2-Diaminobenzene <-> Unknown + H2O

EC 1.16.3.1, ferroxidase (SABIO-RK enzyme)
Other names: caeruloplasmin; ferroxidase I; Fe(II):oxygen oxidoreductase; ceruloplasmin; iron oxidase, iron(II):oxygen oxidoreductase; ferro:O2 oxidoreductase; iron II:oxygen oxidoreductase; hephaestin; HEPH
Class: Oxidoreductases > Oxidizing metal ions > With oxygen as acceptor